Organism: Plasmodium falciparum
Category: Metabolite Pathway / Drug Action

Description
Lumefantrine is an antimalarial agent used in combination with artemether for the treatment of acute uncomplicated malaria caused by Plasmodium falciparum and unidentified Plasmodium species, including infections acquired in chloroquine-resistant areas. It is thought that administration of lumefantrine with artemether results in cooperate antimalarial clearing effects. Artemether has a rapid onset of action and is rapidly cleared from the body. It is thus thought to provide rapid symptomatic relief by reducing the number of malarial parasites. Lumefantrine has a much longer half life and is believed to clear residual parasites. The exact mechanism by which lumefantrine exerts its antimalarial effect is unknown. However, available data suggest that lumefantrine inhibits the formation of β-hematin by forming a complex with hemin and inhibits nucleic acid and protein synthesis, as well as causing the accumulation of toxic heme.

Proteins
Hemoglobin subunit alpha; Hemoglobin subunit beta; V-type proton ATPase catalytic subunit A

Genes in the diagram
HDP, PMI, PMII, vapA

Compounds and other labels in the diagram
Adenosine diphosphate; Adenosine triphosphate; Amino acids; Hydrogen Ion; L-amino acid; Lumefantrine; Phosphate; Protein; Water

References
PMID 33957925, PMID 22496476, PMID 34242769, PMID 19818172, PMID 29126136, PMID 7448866, PMID 6244294, PMID 6452630, PMID 1019344, PMID 6254664, PMID 16175509

Pathway: Lumefantrine Action Pathway (SMP0125868, PW127440)